MNXR161688: Phospholipid: diacylglycerol acyltransferase (14:0/20:5(5Z,8Z,11Z,14Z,17Z)/18:2(9Z,12Z))

Reaction: 1,2-Diacyl-sn-glycerol(14:0/20:5(5Z,8Z,11Z,14Z,17Z)) (MNXM1091508) + Phosphatidylethanolamine(18:1(9Z)/18:2(9Z,12Z)) (MNXM1093879) = Triacylglycerol (14:0/20:5(5Z,8Z,11Z,14Z,17Z)/18:2(9Z,12Z)) (MNXM1094166) + 1-Oleoylglycerophosphoethanolamine (Delta 9) (MNXM9584)
Not balanced or not checked.

The same reaction in each source database:
- BiGG PLDAGAT_MYRS_EPA_LNA_PE_14_c (Phospholipid: diacylglycerol acyltransferase (14:0/20:5(5Z,8Z,11Z,14Z,17Z)/18:2(9Z,12Z))): 1-Acyl-sn-glycero-3-phosphoethanolamine (n-C18:1) + Triacylglycerol (14:0/20:5(5Z,8Z,11Z,14Z,17Z)/18:2(9Z,12Z)) = 1,2-Diacyl-sn-glycerol(14:0/20:5(5Z,8Z,11Z,14Z,17Z)) + Phosphatidylethanolamine(18:1(9Z)/18:2(9Z,12Z))
